# Castleman disease
KEGG disease H01479
Category: Immune system disease

Castleman disease is a rare lymphoproliferative disorder with two primary subtypes that vary in presentation and course. Unicentric Castleman disease is localized and carries an excellent prognosis. Multicentric Castleman disease can be associated with HIV and human herpesvirus-8 and is characterized by generalized lymphadenopathy and systemic symptoms, such as fever, fatigue, anorexia, anemia, and cachexia. Castleman disease is unique in that dysregulated secretion of interleukin-6 (IL-6) plays a central pathogenetic role, although the exact events precipitating the oversecretion of IL-6 are unknown. Recently, two antibody-based therapeutics targeting components of the IL-6/IL-6R complex have been approved for the treatment of Castleman disease. Tocilizumab is a monoclonal antibody directed against the IL-6 receptor, and siltuximab is a monoclonal antibody specific for IL-6.

[Genes]
* IL6 (interleukin 6)

[Pathways]
* Cytokine-cytokine receptor interaction (hsa04060)
* JAK-STAT signaling pathway (hsa04630)
* Hematopoietic cell lineage (hsa04640)
* Th17 cell differentiation (hsa04659)

[Drugs]
* Siltuximab

[Classification]
* Human diseases > Immune system diseases > Allergies and autoimmune diseases
* Human diseases in ICD-11 classification > 04 Diseases of the immune system > Certain disorders involving the immune system > 4B2Y  Other specified disorders involving the immune system

[Cross-references]
* ICD-11: 4B2Y
* ICD-10: D36.0
* MeSH: D005871
* OMIM: 148000

[References]
* Soumerai JD et al. Diagnosis and management of Castleman disease. Cancer Control 21:266-78 (2014) doi:10.1177/107327481402100403
* Puram SV et al. Castleman disease presenting in the neck: report of a case and review of the literature. Am J Otolaryngol 34:239-44 (2013) doi:10.1016/j.amjoto.2012.11.007
* Ranganath S et al. Discovery and Characterization of a Potent Interleukin-6 Binding Peptide with Neutralizing Activity In Vivo. PLoS One 10:e0141330 (2015) doi:10.1371/journal.pone.0141330
* Gonzalez Garcia A et al. Current diagnosis and treatment of Castleman's disease. Rev Clin Esp 216:146-56 (2016) PMID:26749192 [drug]
* van Rhee F et al. Siltuximab, a novel anti-interleukin-6 monoclonal antibody, for Castleman's disease. J Clin Oncol 28:3701-8 (2010) PMID:20625121 [drug]
